ILV3 (SGD:S000003777)
Organism: Saccharomyces cerevisiae S288C
Type: Gene Ontology causal activity model

Annotated activities:
- ILV3 has dihydroxy-acid dehydratase activity [PMID 14124940]
- ILV3 acts in branched-chain amino acid biosynthetic process [PMID 14124940]
Other statements:
- ILV3 (located in mitochondrion) [PMID 24769239]